Eukaryotic transcription initiation
Organism: Homo sapiens. WikiPathways WP405.
Classified as: RNA polymerase I transcription initiation pathway; RNA polymerase II transcription initiation pathway; RNA polymerase III transcription initiation pathway

In eukaryotes, RNA polymerase, and therefore the initiation of transcription, requires the presence of a core promoter sequence in the DNA. RNA polymerase is able to bind to core promoters in the presence of various specific transcription factors. The most common type of core promoter in eukaryotes is a short DNA sequence known as a TATA box. The TATA box, as a core promoter, is the binding site for a transcription factor known as TATA binding protein (TBP), which is itself a subunit of another transcription factor, called Transcription Factor II D (TFIID). After TFIID binds to the TATA box via the TBP, five more transcription factors and RNA polymerase combine around the TATA box in a series of stages to form a preinitiation complex. One transcription factor, DNA helicase, has helicase activity and so is involved in the separating of opposing strands of double-stranded DNA to provide access to a single-stranded DNA template. However, only a low, or basal, rate of transcription is driven by the preinitiation complex alone. Other proteins known as activators and repressors, along with any associated coactivators or corepressors, are responsible for modulating transcription rate. (Source: Wikipedia))


Pathway source: http://www.web-books.com/MoBio/Free/Ch4E.htm

Steps of the pathway:
- Cell growth leads to RNA polymerase I; RNA polymerase II; RNA polymerase III; (large ribosomal RNAs); (mRNA, snRNPs); (small stable RNAs) (POLR2A, POLR3B, POLR2K, POLR3K, POLR2B, POLR2E, POLR2C, POLR3H, Polr1e, POLR2G, POLR1B, POLR3D, POLR2I, POLR2J, POLR1A, POLR3E, POLR2H, POLR1D, POLR2F) (dashed line)
- TFIIF leads to TATA; TFIIF; 3'; 5'; 5'; 3'
- TATA; TFIIF; 3'; 5'; 5'; 3' leads to 3'; 5'; 3'; 5'; 5'
- 3'; 5'; 5'; 3'; TATA; dsDNA leads to TFIID; TFIIB; TATA; 5'; 3'; 3'; 5'
- TFIID; TFIIB; TATA; 5'; 3'; 3'; 5' leads to TATA; TFIIF; 3'; 5'; 5'; 3'

Also drawn, without a connecting line: TFIID (ILK, TAF12, TAF13, TAF5, TAF6, TAF9, TAF7); TFIIA (GTF2A2); TFIIE (GTF2E1, GTF2E2); TFIIB (GTF2B); TFIIH (CDK7, GTF2H2, ERCC3, GTF2H4, GTF2H3, ERCC2, GTF2H1, CCNH, MNAT1); TFIIF (GTF2F2); TBP

Gene products (41): POLR2A, POLR3B, CDK7, GTF2A2, ILK, GTF2F2, GTF2B, POLR2K, POLR3K, TAF12, GTF2H2, TBP, POLR2B, POLR2E, POLR2C, ERCC3, POLR3H, GTF2H4, TAF13, POLR1E, GTF2H3, TAF5, POLR2G, POLR1B, POLR3D, ERCC2, POLR2I, GTF2H1, POLR2J, TAF6, POLR1A, GTF2E1, CCNH, POLR3E, POLR2H, POLR1D, TAF9, MNAT1, GTF2E2, POLR2F, TAF7

Diagram labels: Transcription initiation factors (TIFs); TATA box binding protein; RNA pol II; TFIIA; TFIIE; TFIIH; Gene regulatory proteins; (recognize surface DNA geometry); Step 1: TBP binds TATA box; Step 2: Association of TIFs and RNA polymerase; Step 3: DNA melting by association with TFIIH; Step 4: Transcription elongation by NTPs; Step 5: RNA elongation with CDT phosphorylation
References:
- Lemon B et al. (2000) Orchestrated response: a symphony of transcription factors for gene control. Genes Dev. PMID 11040209
- Lee TI et al. (1998) Regulation of gene expression by TBP-associated proteins. Genes Dev. PMID 9585500